A compound

Properties
Formula: C8H8O6
Exact mass: 200.0321
Mol weight: 200.1455

Name of this compound: 3-Carboxymethylmuconate
KEGG compound C05592

Cross-references
PubChem: 7916
ChEBI: 28251
NIKKAJI: J2.756.587E
